Pathway figure: Inflammatory Bowel Disease
Paper: Inflammatory Bowel Disease. Clara Abraham, et al. N Engl J Med. ;361(21):2066-2078. PMC3491806, F2
Possible Homo sapiens genes, matched automatically to the figure's text: CD4, JAK2, CCR6

Caption: In healthy persons (Panel A), the lamina propria normally contains a diverse array of immune cells and secreted cytokines. These include antiinflammatory mediators (transforming growth factor β [TGF-β] and interleukin-10) that down-regulate immune responses, as well as proinflammatory mediators from both innate and adaptive immune cells that limit excessive entry of intestinal microbiota and defend against pathogens. Noninflammatory defenses, such as phagocytosis by macrophages, probably assist in defending against bacteria entering the lamina propria while minimizing tissue injury. A homeostatic balance is maintained between regulatory T cells (e.g., Treg) and effector T cells (Th1, Th2, and Th17). In persons with intestinal inflammation (Panel B), several events contribute to increased bacterial exposure, including disruption of the mucus layer, dysregulation of epithelial tight junctions, increased intestinal permeability, and increased bacterial adherence to epithelial cells. In inflammatory bowel disease, innate cells produce increased levels of tumor necrosis factor α (TNF-α), interleukin-1β, interleukin-6, interleukin-12, interleukin-23, and chemokines. There is marked expansion of the lamina propria, with increased numbers of CD4+ T cells, especially proinflammatory T-cell subgroups, which also secrete increased levels of cytokines and chemokines. Increased production of chemokines results in recruitment of additional leukocytes, resulting in a cycle of inflammation. At present, therapeutic approaches to inflammatory bowel disease (labels in red) focus on inhibiting proinflammatory cytokines, inhibiting the entry of cells into intestinal tissues (dashed arrow), and inhibiting T-cell activation and proliferation. Additional investigational biologic therapies include blockade of costimulatory signals that enhance interactions between innate cells and adaptive cells, administration of epithelial growth factors, and enhancement of tolerance through a variety of mechanisms. CD4+ Th17 cells (inset) express surface molecules such as the interleukin-23 receptor (a component of the interleukin-23–receptor complex, which consists of the interleukin-23 receptor and the interleukin-12 receptor B1) and CCR6. Interleukin-23 (comprising subunits p19 and p40) is secreted by antigen-presenting cells, and engagement of interleukin-23 with the interleukin-23–receptor complex results in activation of the Janus-associated kinase (JAK2) signal transducers and activators of transcription (STAT3), thereby regulating transcriptional activation. Interleukin-23 contributes to Th17-cell proliferation, survival, or both, and its actions are enhanced by tumor necrosis factor (ligand) superfamily, member 15 (TNFS15). Of the top 30 genetic associations with Crohn’s disease, at least six genes can be implicated in Th17 cells and interleukin-23 signaling. A number of these genes are not unique to interleukin-23–Th17 signaling. Genes in the interleukin-23–Th17 pathway that have been associated with Crohn’s disease are designated by red stars, and those with ulcerative colitis by blue stars.
